Organism: Homo sapiens
Source: ICELLNET, functional category of intercellular communication
Parent category: ligand

Members (4):
- ARTN, GDNF, NRTN, PSPN

Category: growth factor gdnf family